3-methylprostreptovaricin (cpd48349) in ModelSEED biochemistry

formula C36H49NO10, charge 0, mass 655.784; SMILES CC1=C2NC(=O)/C(C)=C/C=C\[C@@H](C)[C@H](O)[C@@H](C)[C@@H](O)[C@@H](C)[C@H](O)[C@H](C)[C@H](O)[C@H](C)/C=C(/C)C(=O)C3=C(O)C(C)C(O)C(=C3C1=O)C2=O; InChIKey YBEYVMNVLYZSJV-OZHJPZIFSA-N

MetaCyc CPD-21880

Formed in:
- S-Adenosyl-L-methionine + prostreptovaricin <=> S-Adenosyl-homocysteine + H+ + 3-methylprostreptovaricin (rxn57283)
Consumed in:
- Acceptor + 3-methylprostreptovaricin <=> Donor-H2 + 7,8-didehydro-3-methylprostreptovaricin (rxn58959)
- 3-methylprostreptovaricin => H2O + H+ + protostreptovaricin I (rxn59011)